Glycolysis in Afipia carboxidovorans (strain ATCC 49405 / DSM 1227 / KCTC 32145 / OM5) (Oligotropha carboxidovorans)

Class: Carbohydrate degradation

Sub-pathway: D-glyceraldehyde 3-phosphate from glycerone phosphate
Step 1 of 1: Triosephosphate isomerase, gene tpiA (OCAR_6302), UniProt B6JFZ2, EC 5.3.1.1
  D-glyceraldehyde 3-phosphate = dihydroxyacetone phosphate [RHEA:18585]
  Location: Cytoplasm
  Function: Involved in the gluconeogenesis. Catalyzes stereospecifically the conversion of dihydroxyacetone phosphate (DHAP) to D-glyceraldehyde-3-phosphate (G3P).
  Evidence for the pathway: by sequence model

Sub-pathway: pyruvate from D-glyceraldehyde 3-phosphate
Step 3 of 5: 2,3-bisphosphoglycerate-dependent phosphoglycerate mutase, gene gpmA (OCAR_4423), UniProt B6JCI9, EC 5.4.2.11
  (2R)-2-phosphoglycerate = (2R)-3-phosphoglycerate [RHEA:15901]
  Evidence for the pathway: by sequence model
Step 4 of 5: Enolase, gene eno (OCAR_6292), UniProt B6JFY2, EC 4.2.1.11
  (2R)-2-phosphoglycerate = phosphoenolpyruvate + H2O [RHEA:10164]
  Cofactors: Mg(2+)
  Location: Cytoplasm. Secreted. Cell surface
  Evidence for the pathway: by sequence model
